# GluR regulon

Organism: Thermotoga neapolitana DSM 4359
Source: RegPrecise 3
Regulator type: Transcription factor
Regulation mode: repressor
Size: 8 genes in 2 operons
Method: comparative genomics reconstruction; positions are relative to the first gene's start codon

Regulated operons:
- gluE-gluF-gluK-gluR. Site: ATTTGATTCCGTTGGAAATTAAT at -121 (score 6.3). Genes: gluE (CTN_0777): Glucose ABC transporter, substrate-binding component; gluF (CTN_0776): Glucose ABC transporter, permease component; gluK (CTN_0775): Glucose ABC transporter, ATP-binding component; gluR (CTN_0774): Predicted regulator of glucose and trehalose utilization, ROK family.
- amyE-treE-treF-treG. Site: ATTTgATTAtAccGTcAgTTAAc at -387 (score 4.8). Genes: amyE (CTN_0781): extracellular alpha-amylase precursor; treE (CTN_0780): Trehalose ABC transporter, substrate-binding component; treF (CTN_0779): Trehalose ABC transporter, permease component 1; treG (CTN_0778): Trehalose ABC transporter, permease component 1.

Biological process: Glucose utilization; Trehalose utilization
Effector: Glucose
Regulator family: ROK
Regulator locus tag: CTN_0774
Regulog: GluR - Thermotogales
